MNXR158199: Metabolism (Formation/Degradation) of HisGlyLys

Reaction: L-histidine (MNXM1107769) + L-lysine (MNXM1364268) + glycine (MNXM29) = His-Lys-Lys (MNXM744741) + 2 H2O (WATER)
Not balanced or not checked.

The same reaction in each source database:
- BiGG HISGLYLYSr (Metabolism (Formation/Degradation) of HisGlyLys): Glycine + L-Histidine + L-Lysine = 2 H2O H2O + Histidyl-Lysyl-Lysine
